# (3R)-3-[(Carboxylmethyl)amino]fatty acid + 2-Oxoglutarate + Oxygen <=> (3R)-3-{[Carboxy(hydroxy)methyl]amino}fatty acid + Succinate + CO2
KEGG reaction R13012

Equation:
(3R)-3-[(Carboxylmethyl)amino]fatty acid + 2-Oxoglutarate + Oxygen <=> (3R)-3-{[Carboxy(hydroxy)methyl]amino}fatty acid + Succinate + CO2

Compounds:
- Oxygen (C00007, O2)
- CO2 (C00011, CO2)
- 2-Oxoglutarate (C00026, C5H6O5)
- Succinate (C00042, C4H6O4)
- (3R)-3-[(Carboxylmethyl)amino]fatty acid (C22516, C5H8NO4R)
- (3R)-3-{[Carboxy(hydroxy)methyl]amino}fatty acid (C22517, C5H8NO5R)

Enzymes:
- (R)-3-[(carboxymethyl)amino]fatty acid dioxygenase/decarboxylase (EC 1.14.11.78)

Comment:
- the first step of two-step reaction (see R13014, R13012+R13013)
